4-amino-1,8-naphthalimide
organism not stated, Comparative Toxicogenomics Database, MeSH C086538

4-amino-1,8-naphthalimide results in decreased activity of protein:
- PARP1 (PMID 14769338)
